MNXR135078: hydrogen-sulfide:acceptor oxidoreductase

Reaction: AH2 + sulfite = hydrogen sulfide + A + 3 H2O
Not balanced or not checked.
Compounds:
- AH2 (MNXM1102421; seedM:cpd11610)
- sulfite (MNXM726339; chebi:17359), O3S, charge -2, SMILES O=S([O-])[O-]
- hydrogen sulfide (MNXM1366460; chebi:29919), HS, charge -1, SMILES [H][S-]
- A (MNXM35; chebi:13193), H4*, charge 0, SMILES [H][*]([H])([H])[H]
- H2O (WATER; mnx:WATER), H2O, charge 0, SMILES [H]O[H]
EC numbers: 1.8.99.1 (Deleted entry)

The same reaction in each source database:
- ModelSEED rxn05904 (hydrogen-sulfide:acceptor oxidoreductase; Hydrogen-sulfide:(acceptor) oxidoreductase; R00861): 3 H2O + H2S + A = Sulfite + AH2
